A lipid-related gene of Macaca mulatta (LIPID MAPS Proteome Database).

GO function: bile acid:sodium symporter activity (IEA)
GO process: response to retinoic acid (IEA)
GO component: integral component of membrane (IEA)
Domains: Bile acid:sodium symporter; Bile acid:sodium symporter/arsenical resistance protein Acr3

This is SLC10A3, solute carrier family 10 (sodium/bile acid cotransporter family), member 3 (Macaca mulatta).